TIM21 (SGD:S000003265)
GO-CAM causal activity model. Organism: Saccharomyces cerevisiae S288C.

Annotated activities:
- TIM21 has no recorded molecular function [no data found: GO_REF:0000015]
- TIM21 acts in protein import into mitochondrial matrix [mutant phenotype: PMID 15797382]
Other statements:
- TIM21 (located in mitochondrion) [high throughput direct assay: PMID 24769239]
- TIM21 (part of TIM23 mitochondrial import inner membrane translocase complex) [direct assay: PMID 15878866]